(R)-mevalonate 3-phosphate (cpd33518) in ModelSEED biochemistry

formula C6H10O7P, charge -3, mass 225.115; SMILES CC(CCO)(CC(=O)[O-])OP(=O)([O-])[O-]; InChIKey VWCNCYQNEAUWMQ-ZCFIWIBFSA-K

Synonyms: (3R)-5-hydroxy-3-methyl-3-(phosphonatooxy)pentanoate; (R)-3-phosphomevalonate

MetaCyc CPD-16873; ChEBI 82773

Formed in:
- ATP + Mevalonic acid <=> ADP + H+ + (R)-mevalonate 3-phosphate (rxn43975, EC 2.7.1.185)
Consumed in:
- ATP + (R)-mevalonate 3-phosphate <=> ADP + 3,5-diphosphomevalonate (rxn42732, EC 2.7.1.186)